A lipid-related gene of Mus musculus (LIPID MAPS Proteome Database).

Similarity: Contains 14 KH domains.
GO function: poly(A) RNA binding (IEA)
GO component: cytoplasm (IEA)
Domains: K Homology domain; K Homology domain, type 1

Together, these records describe Hdlbp, high density lipoprotein (HDL) binding protein (Mus musculus).